Carotenoid Biosynthesis in Synechocystis sp. PCC 6803
Subsystem of iJN678, a genome-scale metabolic model of Synechocystis sp. PCC 6803. It holds 13 reactions and 5 genes.

1. Geranylgeranyl-diphosphate geranylgeranyl-diphosphate geranylgeranyltransferase, EC 2.5.1.99, 2.5.1.32
   2 Geranylgeranyl diphosphate -> Diphosphate + Prephytoene diphosphate  (cytosol)
   Genes: pys

2. Prephytoene diphosphate geranylgeranyl-diphosphategeranylgeranyltransferase
   Prephytoene diphosphate -> All-trans-Phytoene + Diphosphate  (cytosol)
   Genes: pys

3. Phytoene dehydrogenase(2)
   NADP+ + All-trans-Phytoene -> H+ + NADPH + All-trans-Phytofluene  (cytosol)
   Genes: pds

4. Phytofluene dehydrogenase
   NAD+ + All-trans-Phytofluene -> H+ + NADH + Zeta-Carotene  (cytosol)
   Genes: pds

5. Zeta-carotene desaturase
   H+ + NADPH + O2 + Zeta-Carotene -> 2 H2O + NADP+ + Neurosporene  (cytosol)
   Genes: crtQ

6. Zeta-carotene desaturase(2)
   H+ + NADPH + Neurosporene + O2 -> 2 H2O + Lycopene + NADP+  (cytosol)
   Genes: crtQ

7. Lycopene cyclase, EC 5.5.1.19
   Lycopene -> Gamma-Carotene  (cytosol)

8. Gamma carotene bcyclase, EC 5.5.1.19
   Gamma-Carotene -> Beta-Carotene  (cytosol)

9. Beta-carotene hydroxylase
   Beta-Carotene + H+ + NADPH + O2 -> Beta-Cryptoxanthin + H2O + NADP+  (cytosol)
   Genes: bhy

10. Beta-carotene hydroxylase
   Beta-Cryptoxanthin + H+ + NADPH + O2 -> H2O + NADP+ + Zeaxanthin  (cytosol)
   Genes: bhy

11. Beta-carotene ketolase, EC 1.13.99, 1.14.99
   Beta-Carotene + O2 -> Echinenone + H2O  (cytosol)
   Genes: crtO

12. Phytofluene dehydrogenase(2)
   NADP+ + All-trans-Phytofluene -> H+ + NADPH + Zeta-Carotene  (cytosol)
   Genes: pds

13. Phytoene dehydrogenase
   NAD+ + All-trans-Phytoene -> H+ + NADH + All-trans-Phytofluene  (cytosol)
   Genes: pds